A KEGG ortholog group

Pathways
  MicroRNAs in cancer (map05206)

Diseases
  Coffin-Siris syndrome (H01403)

Functional classification
  KEGG Orthology (KO) > Brite Hierarchies > Protein families: genetic information processing > Transcription factors
  Transcription factors > Eukaryotic type > beta-Scaffold factors with minor groove contacts > HMG SOX

The ortholog described above: transcription factor SOX4 (SOX group C)
KEGG ortholog K23581
Symbol: SOX4

Genes in model organisms
  Homo sapiens (human): SOX4
  Mus musculus (house mouse): Sox4
  Drosophila melanogaster (fruit fly): Sox14
  Rattus norvegicus (rat): Sox4
  Danio rerio (zebrafish): sox4a, sox4b

References
  Farr CJ et al. Characterization and mapping of the human SOX4 gene. Mamm Genome 4:577-84 (1993) PMID:8268656
